MNXR201333: reaction in the MetaNetX namespace

Reaction: diphosphate + benzoyl-AMP = H(+) + benzoate + ATP
Mass and charge balanced.
Compounds:
- diphosphate (MNXM11; chebi:33019), HO7P2, charge -3, SMILES [H]OP(=O)([O-])OP(=O)([O-])[O-]
- benzoyl-AMP (MNXM37799; chebi:149705), C17H17N5O8P, charge -1, SMILES NC1=NC=NC2=C1N=CN2[C@@H]1O[C@H](COP(=O)([O-])OC(=O)C2=CC=CC=C2)[C@@H](O)[C@H]1O
- H(+) (MNXM1; mnx:PROTON), H, charge 1, SMILES [H+]
- benzoate (MNXM217; chebi:16150), C7H5O2, charge -1, SMILES O=C([O-])C1=CC=CC=C1
- ATP (MNXM3; chebi:30616), C10H12N5O13P3, charge -4, SMILES NC1=NC=NC2=C1N=CN2[C@@H]1O[C@H](COP(=O)([O-])OP(=O)([O-])OP(=O)([O-])[O-])[C@@H](O)[C@H]1O

The same reaction in each source database:
- Rhea 69803: benzoate + ATP + H(+) = benzoyl-AMP + diphosphate
